Ciprofloxacin Predicted Metabolism Pathway new (PW176003)

Organism: Homo sapiens
Category: Metabolic

Description
Metabolites of Ciprofloxacin are predicted with biotransformer.

Proteins
Cytochrome P450 3A4 (CYP3A4, P08684)

Compounds and other labels in the diagram
Ciprofloxacin; Liver

References
PMID 35536252